Text mining of the figure suggests these Drosophila melanogaster genes: PGRP-SA, GNBP1, PGRP-SD, GNBP3, modSP, grass, spirit, SPE, psh, nec, spz, mop, Pli, myd, tub, cact, Dif, dl, Delta, Deaf1, Drs, Drsl5

Caption: Altered gene expression in Toll (Tl) signaling pathway during diapause. The scheme displays a generalized assembly (regardless tissue specificity) of relevant genes in the Toll signal pathway. Transcript levels (logarithmic fold change, LogFC) are given in red for upregulated, blue for downregulated and black for no significant change (ns; LogFC close to 0). The acronyms are listed in Additional file : Table S3 where also references and details of gene/protein functions are given. The Toll pathway is activated in diapausing flies as seen from increases of target genes such as Drosomycin (Drs), Drosomycin-like 5 (Drsl5), IM1 and IM2. Also several extracellular members of the Toll-activating proteolytic cascade were upregulated. The signaling scheme is based on []
Paper: Slowed aging during reproductive dormancy is reflected in genome-wide transcriptome changes in Drosophila melanogaster. Lucie Kučerová, et al. BMC Genomics. 2016;17:50. PMC4711038, F7
Pathway figure: Altered gene expression in Toll (Tl) signaling pathway during diapause
